# References for The Autotransporter-1 (AT-1) Family (TC 1.B.12)

Alamuri, P. and H.L. Mobley. (2008). A novel autotransporter of uropathogenic Proteus mirabilis is both a cytotoxin and an agglutinin. Mol. Microbiol. 68: 997-1017.
Ashgar, S.S., N.J. Oldfield, K.G. Wooldridge, M.A. Jones, G.J. Irving, D.P. Turner, and D.A. Ala'Aldeen. (2007). CapA, an autotransporter protein of Campylobacter jejuni, mediates association with human epithelial cells and colonization of the chicken gut. J. Bacteriol. 189: 1856-1865.
Benjelloun-Touimi, P.J Sansonetti, and C. Parsot. (1995). SepA, the major extracellular protein of Shigella flexneri: autonomous secretion and involvement in tissue invasion. Mol. Microbiol. 17: 123-135.
Bernstein, H.D. (2007). Are bacterial 'autotransporters' really transporters? Trends Microbiol. 15: 441-447.
Charbonneau, M.E., and M. Mourez. (2007). Functional organization of the autotransporter adhesin involved in diffuse adherence. J. Bacteriol. 189: 9020-9029.
Charbonneau, M.E., V. Girard, A. Nikolakakis, M. Campos, F. Berthiaume, F. Dumas, F. Lépine, and M. Mourez. (2007). O-linked glycosylation ensures the normal conformation of the autotransporter adhesin involved in diffuse adherence. J. Bacteriol. 189: 8880-8889.
Dautin, N., T.J. Barnard, D.E. Anderson, and H.D. Bernstein. (2007). Cleavage of a bacterial autotransporter by an evolutionarily convergent autocatalytic mechanism. EMBO J. 26: 1942-1952.
Eslava, C., F. Navarro-García, J.R. Czeczulin, I.R. Henderson, A. Cravioto, and J.P. Nataro. (1998). Pet, an autotransporter enterotoxin from enteroaggregative Escherichia coli. Infect. Immun. 66: 3155-3163.
Finn, T.M. and L.A. Stevens. (1995). Tracheal colonization factor: a Bordetella pertussis secreted virulence determinant. Mol. Microbiol. 16: 625-634.
Guyer, D.M., I.R. Henderson, J.P. Nataro, and H.L. Mobley. (2000). Identification of sat, an autotransporter toxin produced by uropathogenic Escherichia coli. Mol. Microbiol. 38: 53-66.
Henderson, I.R., J. Czeczulin, C. Eslava, F. Noriega, and J.P. Nataro. (1999). Characterization of pic, a secreted protease of Shigella flexneri and enteroaggregative Escherichia coli. Infect. Immun. 67: 5587-5596.
Henderson, I.R., M. Meehan, and P. Owen. (1997). Antigen 43, a phase-variable bipartite outer membrane protein, determines colony morphology and autoaggregation in Escherichia coli K-12. FEMS Microbiol. Lett. 149: 115-120.
Henderson, I.R., R. Cappello, and J.P. Nataro. (2000). Autotransporter proteins, evolution and redefining protein secretion. Trends Microbiol. 8: 529-532.
Hoopman, T.C., W. Wang, C.A. Brautigam, J.L. Sedillo, T.J. Reilly, and E.J. Hansen. (2008). Moraxella catarrhalis synthesizes an autotransporter that is an acid phosphatase. J. Bacteriol. 190: 1459-1472.
Ieva, R. and H.D. Bernstein. (2009). Interaction of an autotransporter passenger domain with BamA during its translocation across the bacterial outer membrane. Proc. Natl. Acad. Sci. USA 106: 19120-19125.
Ieva, R., K.M. Skillman, and H.D. Bernstein. (2008). Incorporation of a polypeptide segment into the β-domain pore during the assembly of a bacterial autotransporter. Mol. Microbiol. 67: 188-201.
Jain, S. and M.B. Goldberg. (2007). Requirement for YaeT in the outer membrane assembly of autotransporter proteins. J. Bacteriol. 189: 5393-5398.
Jain, S., P. van Ulsen, I. Benz, M.A. Schmidt, R. Fernandez, J. Tommassen, and M.B. Goldberg. (2006). Polar localization of the autotransporter family of large bacterial virulence proteins. J. Bacteriol. 188: 4841-4850.
Jong, W.S. and J. Luirink. (2008). The conserved extension of the Hbp autotransporter signal peptide does not determine targeting pathway specificity. Biochem. Biophys. Res. Commun. 368: 522-527.
Jose J., F. Jãhnig, and T.F. Meyer. (1995). Common structural features of IgA1 protease-like outer membrane protein autotransporters. Mol. Microbiol. 18: 377-382.
Kingsley, R.A., A.D. Humphries, E.H. Weening, M.R. De Zoete, S. Winter, A. Papaconstantinopoulou, G. Dougan, and A.J. Bäumler. (2003). Molecular and phenotypic analysis of the CS54 island of Salmonella enterica serotype typhimurium: identification of intestinal colonization and persistence determinants. Infect. Immun. 71: 629-640.
Kjaergaard, K., H. Hasman, M.A. Schembri, and P. Klemm. (2002). Antigen 43-mediated autotransporter display, a versatile bacterial cell surface presentation system. J. Bacteriol. 184: 4197-4204.
Lattemann, C.T., J. Maurer, E. Gerland, and T.F. Meyer. (2000). Autodisplay: functional display of active β-lactamase on the surface of Escherichia coli by the AIDA-I autotransporter. J. Bacteriol. 182: 3726-3733.
Lindenthal, C. and E.A. Elsinghorst. (1999). Identification of a glycoprotein produced by enterotoxigenic Escherichia coli. Infect. Immun. 67: 4084-4091.
Litwin, C.M., M.L. Rawlins, and E.M. Swenson. (2007). Characterization of an immunogenic outer membrane autotransporter protein, Arp, of Bartonella henselae. Infect. Immun. 75: 5255-5263.
Loveless, B.J. and M.H. Saier, Jr. (1997). A novel family of autotransporting, channel-forming, bacterial virulence proteins. Mol. Membr. Biol. 14: 113-123.
Maurer, J., J. Jose, and T.F. Meyer. (1999). Characterization of the essential transport function of the AIDA-I autotransporter and evidence supporting structural predictions. J. Bacteriol. 181: 7014-7020.
Oomen, C.J., P. van Ulsen, P. Van Gelder, M. Feijen, J. Tommassen, and P. Gros. (2004). Structure of the translocator domain of a bacterial autotransporter. EMBO J. 23: 1257-1266.
Otto, B.R., R. Sijbrandi, J. Luirink, B. Oudega, J.G. Heddle, K. Mizutani, S.Y. Park, and J.R. Tame. (2005). Crystal structure of hemoglobin protease, a heme binding autotransporter protein from pathogenic Escherichia coli. J. Biol. Chem. 280: 17339-17345.
Peterson, J.H., R.L. Szabady, and H.D. Bernstein. (2006). An unusual signal peptide extension inhibits the binding of bacterial presecretory proteins to the signal recognition particle, trigger factor, and the SecYEG complex. J. Biol. Chem. 281: 9038-9048.
Sauri, A., Z. Soprova, D. Wickström, J.W. de Gier, R.C. Van der Schors, A.B. Smit, W.S. Jong, and J. Luirink. (2009). The Bam (Omp85) complex is involved in secretion of the autotransporter haemoglobin protease. Microbiology. [Epub: Ahead of Print]
Shannon, J.L. and R.C. Fernandez. (1999). The C-terminal domain of the Bordetella pertussis autotransporter BrkA forms a pore in lipid bilayer membranes. J. Bacteriol. 181: 5838-5842.
Skillman, K.M., T.J. Barnard, J.H. Peterson, R. Ghirlando, and H.D. Bernstein. (2005). Efficient secretion of a folded protein domain by a monomeric bacterial autotransporter. Mol. Microbiol. 58: 945-958.
St. Geme, J.W., III and D. Cutter. (2000). The Haemophilus influenzae Hia adhesin is an autotransporter protein that remains uncleaved at the C-terminus and fully cell associated. J. Bacteriol. 182: 6005-6013.
Suzuki, T., M.C. Lett, and C. Sasakawa. (1995). Extracellular transport of VirG protein in Shigella. J. Biol. Chem. 270: 30874-30880.
Suzuki, T., T. Aono, C.T. Liu, S. Suzuki, T. Iki, K. Yokota, and H. Oyaizu. (2008). An outer membrane autotransporter, AoaA, of Azorhizobium caulinodans is required for sustaining high N2-fixing activity of stem nodules. FEMS Microbiol. Lett. 285: 16-24.
Szabady, R.L., J.H. Peterson, K.M. Skillman, and H.D. Bernstein. (2005). An unusual signal peptide facilitates late steps in the biogenesis of a bacterial autotransporter. Proc. Natl. Acad. Sci. USA 102: 221-226.
Tükel, C., M. Akçelik, M.F. de Jong, O. Simsek, R.M. Tsolis, and A.J. Bäumler. (2007). MarT activates expression of the MisL autotransporter protein of Salmonella enterica serotype Typhimurium. J. Bacteriol. 189: 3922-3926.
Veiga, E., E. Sugawara, H. Nikaido, V. de Lorenzo, and L.A. Fernández. (2002). Export of autotransported proteins proceeds through an oligomeric ring shaped by C-terminal domains. EMBO J. 21: 2122-2131.
Wilhelm, S., J. Tommassen, and K.E. Jaeger. (1999). A novel lipolytic enzyme located in the outer membrane of Pseudomonas aeruginosa. J. Bacteriol. 181: 6977-6986.